Nlrc5: innate immunity interactions
Curated in InnateDB. Organism: Mus musculus.

- Complex of 291 interactors (physical association; G3bp1 rna, Mug1 rna, Sepsecs rna, Kif24 rna, Rtn3 rna, Tmem210 rna, Bpifb5 rna, Bcas1 rna, Mamld1 rna, 4933411K16Rik rna, Mfge8 rna, Tead3 rna, Cope rna, P4htm rna, Dnttip1 rna, Rab11fip2 rna, Dnajc10 rna, Src rna, Fbxo28 rna, Fstl4 rna, Mrpl15 rna, Zc3h10 rna, Mob3b rna, Mt4 rna, Bdkrb1 rna, Hmox1 rna, 6030452D12Rik rna, Ubr3 rna, Ikbke rna, Ctnna1 rna, Dcaf7 rna, Kndc1 rna, Camk1g rna, Dcaf5 rna, Hira rna, Ranbp2 rna, Kpnb1 rna, Mink1 rna, BC025446 rna, 1700019G17Rik rna, Ddx17 rna, Taar9 rna, Pgf rna, Mapk8ip2 rna, Rps2 rna, Slc25a4 rna, Chid1 rna, Slc25a1 rna, Pycrl rna, Tmprss3 rna, Gm6460 rna, Draxin rna, Tnxb rna, Fus rna, Rangap1 rna, Stk17b rna, Gtpbp6 rna, Fgfr4 rna, Miox rna, 2310061C15Rik rna, Tnrc6c rna, Nlrc5 rna, Epn1 rna, Dlst rna, Neu1 rna, Asb13 rna, Rere rna, Luc7l2 rna, Srsf1 rna, Ccnc rna, Ebf4 rna, Chd4 rna, Mknk2 rna, Hadh rna, Scarf2 rna, 2310036O22Rik rna, Acsf2 rna, Cxcr4 rna, Ddi2 rna, Mtch2 rna, Zfp692 rna, Ifngr2 rna, March6 rna, Rundc3a rna, Snhg3 rna, Kpna2 rna, Sox15 rna, BC005537 rna, Hdac10 rna, Pcsk7 rna, Npm3 rna, Pfkl rna, Gabarap rna, Serpina10 rna, Ddx51 rna, Sdk2 rna, Csnk1g2 rna, Pi4ka rna, Rnf115 rna, Sumo3 rna, Gnpat rna, Masp2 rna, Tbrg4 rna, Vamp2 rna, Sdf2l1 rna, Alg9 rna, Cth rna, Parvg rna, Tssk5 rna, Sh3rf1 rna, Zranb2 rna, Sec24c rna, Recql5 rna, Psmd6 rna, Parl rna, Rsl24d1 rna, Rnf5 rna, Mdn1 rna, Rab4b rna, Rexo1 rna, Thumpd3 rna, Atp13a2 rna, Pou2af1 rna, Timm23 rna, Chd3 rna, Tmbim6 rna, Ifrd2 rna, Srsf5 rna, Gnas rna, Smg5 rna, Hnrnpab rna, Mal rna, Pex19 rna, Srpr rna, Rnf4 rna, Olfr1163 rna, Traf2 rna, Bap1 rna, Aspa rna, Shisa5 rna, Acaca rna, Ddx50 rna, Olfr684 rna, Rbx1 rna, Coq6 rna, Dtnb rna, Eif4g1 rna, Morc2a rna, Opn5 rna, Anapc2 rna, Lrrc33 rna, Rabggtb rna, Pdia6 rna, Tcf3 rna, Glt8d1 rna, Wdr61 rna, Inhbb rna, Adnp2 rna, Ilf3 rna, Ubp1 rna, Ranbp3 rna, R3hdm1 rna, Mcm7 rna, Xrn2 rna, Hiat1 rna, Mcm4 rna, Pa2g4 rna, P2rx4 rna, Dand5 rna, Slc29a1 rna, Elovl1 rna, Ccna2 rna, Rbm38 rna, Dtymk rna, Appbp2 rna, ORF61 rna, Mef2d rna, Mkrn1 rna, Tkt rna, Ddx49 rna, Dgkz rna, Amy1 rna, Nat10 rna, Ankzf1 rna, Cabin1 rna, Ptp4a2 rna, Lactb2 rna, Pml rna, Imp3 rna, Polr2d rna, Bst2 rna, Emd rna, 2010204K13Rik rna, D4Wsu53e rna, Lrrc71 rna, Rcl1 rna, Arhgap23 rna, Ahcy rna, Bhlhe40 rna, Cyb5r1 rna, Bag3 rna, Ivns1abp rna, Lphn1 rna, Ak2 rna, Spcs3 rna, Tug1 rna, Nedd8 rna, B4galt1 rna, Pitpnm2 rna, 2410001C21Rik rna, Actc1 rna, Rasal1 rna, Rnf123 rna, TDPOZ1 rna, 1300001I01Rik rna, Xrcc6bp1 rna, Rer1 rna, Cyb5b rna, Pcnp rna, Stmn1 rna, Nup62 rna, Gna11 rna, Ncapd2 rna, Dpp7 rna, Vipas39 rna, Arfgap1 rna, Cd72 rna, Mll2 rna, Klhdc2 rna, Mll3 rna, Rmnd1 rna, 2810008D09Rik rna, Wdr77 rna, Slc35c2 rna, Tlk2 rna, Pdcd6 rna, Irf3 rna, Rgl2 rna, Rrnad1 rna, Clk1 rna, BC005624 rna, Zcchc17 rna, Fermt3 rna, Dync1li1 rna, Ing4 rna, Ace rna, Mettl22 rna, Tef rna, Dnaja3 rna, Pafah1b3 rna, Pdcd11 rna, Atp2a1 rna, Sall1 rna, Ctsa rna, Atg4d rna, Rbm6 rna, Slc25a12 rna, Psmb7 rna, Dctn2 rna, Ino80 rna, Chtop rna, Fbxl3 rna, Bmi1 rna, Csnk1d rna, Arl1 rna, Clcn4-2 rna, Tuba3a rna, Oxct1 rna, Trim25 rna, Tbc1d23 rna, Pnp rna, Mbtd1 rna, Trim11 rna, Akt3 rna, Kif1c rna, Prpsap1 rna, Smap2 rna, Larp1 rna, Olfr456 rna, Supt4h1 rna, Spata2 rna, Uhrf1bp1l rna, Sae1 rna). rna immunoprecipitation, B cell, spleen, PMID 23553835
- Nlrc5 interacts with Ikbkb (physical association). anti bait coimmunoprecipitation, macrophage, ascites, PMID 26620909
- Nlrc5 interacts with Traf2 (physical association). anti bait coimmunoprecipitation, macrophage, peritoneal macrophage, PMID 26620909
- Nlrc5 interacts with Traf6 (physical association). anti bait coimmunoprecipitation, macrophage, peritoneal macrophage, PMID 26620909
- Nlrc5 interacts with Usp14 (physical association). anti bait coimmunoprecipitation, macrophage, peritoneal macrophage, PMID 26620909